Type: synthetic organic

Targets:
1. GluA1 [GRIA1] (antagonist, selective; human)
2. GluA2 [GRIA2] (antagonist, selective; human)
3. GluA3 [GRIA3] (antagonist, selective; human)
4. GluA4 [GRIA4] (antagonist, selective; human)

Ligand: ATPO